Organism: Yersinia pestis bv. Antiqua (strain Nepal516)

Sub-pathway: S-adenosylmethioninamine from S-adenosyl-L-methionine
Step 1 of 1: S-adenosylmethionine decarboxylase proenzyme, gene speD (YPN_0676), UniProt Q1CLX2, EC 4.1.1.50
  S-adenosyl-L-methionine + H(+) = S-adenosyl 3-(methylsulfanyl)propylamine + CO2 [RHEA:15981]
  Cofactors: pyruvate
  Function: Catalyzes the decarboxylation of S-adenosylmethionine to S-adenosylmethioninamine (dcAdoMet), the propylamine donor required for the synthesis of the polyamines spermine and spermidine from the diamine putrescine.
  Evidence for the pathway: by sequence model

Pathway: S-adenosylmethioninamine biosynthesis (amine and polyamine biosynthesis) in Yersinia pestis bv. Antiqua (strain Nepal516).
